Organism: Agrobacterium fabrum (strain C58 / ATCC 33970) (Agrobacterium tumefaciens (strain C58))

Sub-pathway: L-glutamate 5-semialdehyde from L-glutamate
Step 1 of 2: Glutamate 5-kinase, gene proB (Atu2780), UniProt Q8UBS0, EC 2.7.2.11
  L-glutamate + ATP = L-glutamyl 5-phosphate + ADP [RHEA:14877]
  Location: Cytoplasm
  Function: Catalyzes the transfer of a phosphate group to glutamate to form L-glutamate 5-phosphate.
  Evidence for the pathway: by sequence model
Step 2 of 2: Gamma-glutamyl phosphate reductase, gene proA (Atu2779), UniProt Q8UBS1, EC 1.2.1.41
  L-glutamate 5-semialdehyde + phosphate + NADP(+) = L-glutamyl 5-phosphate + NADPH + H(+) [RHEA:19541]
  Location: Cytoplasm
  Function: Catalyzes the NADPH-dependent reduction of L-glutamate 5-phosphate into L-glutamate 5-semialdehyde and phosphate. The product spontaneously undergoes cyclization to form 1-pyrroline-5-carboxylate.
  Evidence for the pathway: by sequence model

Sub-pathway: L-proline from L-ornithine
Step 1 of 1: Ornithine cyclodeaminase, gene ocd (Atu6016), UniProt P09773, EC 4.3.1.12
  L-ornithine = L-proline + NH4(+) [RHEA:24368] PMID:3281832
  Cofactors: NAD(+)
  Regulation: Is subject to substrate inhibition. Is regulated by L-arginine, which stimulates enzymatic activity at 0.1-1 mM while inhibits activity at higher concentrations, and has pronounced effects on the optima for pH and temperature and on the Km for L-ornithine. Is not inhibited by L-proline.
  Function: Catalyzes the conversion of L-ornithine into L-proline with release of ammonia. Is involved in the utilization of nopaline, a catabolic pathway that proceeds through L-arginine and L-ornithine to L-proline. Nopaline is a predominant opine in plant cells transformed with Ti plasmid pTiC58.
  Evidence for the pathway: experimental (PMID:3281832)

Pathway: L-proline biosynthesis (amino-acid biosynthesis) in Agrobacterium fabrum (strain C58 / ATCC 33970) (Agrobacterium tumefaciens (strain C58)).
